# Lung
Organism: Homo sapiens
Source: UniProt tissue, tissue

Members (2075):
A2ML1, AAMP, ABCA13, ABCA3, ABCB10, ABCC1, ABHD14B, ABI3, ABI3BP, ABO, ABR, ACAD8, ACAP1, ACAP2, ACE, ACE2, ACKR2, ACKR4, ACOT11, ACOX1, ACOX2, ACP3, ACRBP, ACSL1, ACTR3C, ACVR1B, ADA2, ADAM12, ADAM17, ADAM33, ADAMTS14, ADAMTS17, ADAMTS20, ADAMTS4, ADAMTS7, ADAMTS8, ADAMTSL4, ADAP2, ADAR, ADARB1, ADCY10, ADCY3, ADCY9, ADCYAP1R1, ADGRE2, ADGRG2, ADI1, ADIPOR1, ADIPOR2, ADM
ADORA3, ADRA1A, AFAP1L2, AFF2, AGPAT1, AGPAT3, AGR2, AGR3, AGRP, AGTR1, AHR, AHRR, AIFM2, AIG1, AK3, AK6, AKAP1, AKAP11, AKAP13, AKAP17A, AKAP5, AKAP7, AKR1A1, AKR1C3, AKR7A2, AKT3, ALDH3A1, ALDH3B1, ALDH4A1, ALDH7A1, ALDH9A1, ALG10B, ALG5, ALKBH5, ALKBH8, ALOX15B, AMIGO2, ANAPC11, ANGPTL4, ANKRD49, ANLN, ANO10, ANO5, ANP32A, ANP32B, ANTXR2, ANXA7, AOC3, AOX1, AP4M1
APAF1, APBA1, APC, APCDD1, APELA, APH1A, APH1B, API5, APLNR, APLP2, APOBEC3A, APOBEC3D, APOBEC3H, APOBR, APOC1, APOL1, APOL2, APOL3, APOL6, AQP1, AQP4, AQP9, ARAP1, ARAP2, ARFGEF1, ARFGEF2, ARFGEF3, ARG2, ARHGAP15, ARHGAP19, ARHGAP29, ARHGAP32, ARHGAP4, ARHGAP6, ARHGEF4, ARHGEF5, ARID1A, ARID4B, ARL1, ARL11, ARL4C, ARL6IP1, ARMC3, ARMCX1, ARRDC3, ARSD, ARSG, ARSK, ARTN, ARVCF
ASAP3, ASIC3, ASMTL, ASPA, ASPN, ATF7, ATF7IP, ATIC, ATM, ATN1, ATOH8, ATP13A4, ATP2A2, ATP2B2, ATP6AP2, ATP6V0D2, ATP7A, AURKB, AUTS2, B3GALNT1, B3GALT4, B3GALT5, B3GNT5, B3GNT8, B4GALNT4, B4GALT6, B4GALT7, B4GAT1, BAGE, BANF1, BANF2, BATF, BAX, BAZ2A, BBS7, BBS9, BCAS3, BCCIP, BCL2A1, BCL2L10, BCL9L, BDNF, BEST4, BEX1, BFAR, BHLHE40, BHLHE41, BICRA, BIRC5, BIRC7
BLVRB, BMAL2, BMP2, BMP4, BMP5, BMPER, BNIP1, BNIPL, BOC, BPIFA1, BPIFB1, BPNT1, BRCA2, BRCC3, BRD8, BRINP1, BST1, BST2, BTBD10, BTG3, BTN2A1, BTN2A2, BTN3A1, BUB1, C11orf24, C12orf57, C1D, C1GALT1C1, C1QTNF8, C1RL, C1orf52, C3AR1, C4orf54, C9orf72, CA5B, CACNA1G, CACNA2D2, CACNA2D3, CALCRL, CALML5, CALU, CAMKK2, CAMKMT, CAPN13, CAPS2, CARD10, CARD19, CARD8, CARD9, CARMIL1
CASK, CASP1, CASP12, CASP2, CASP3, CASP5, CASP7, CASR, CASS4, CASZ1, CATIP, CAV1, CAVIN2, CAVIN3, CBFA2T2, CBLB, CBR3, CBS, CBY1, CC2D2A, CCAR2, CCDC50, CCDC59, CCER2, CCHCR1, CCKBR, CCL13, CCL17, CCL18, CCL19, CCL22, CCL8, CCN4, CCNB1IP1, CCNE2, CCNF, CCNI, CCNP, CCR5, CCRL2, CD101, CD109, CD164, CD200R1, CD274, CD300LF, CD302, CDC42BPA, CDC42BPB, CDCA4
CDCP1, CDH17, CDH6, CDIP1, CDIPT, CDK5RAP1, CDK5RAP2, CDK5RAP3, CDKL2, CDKL5, CDKN1C, CDRT15, CDS1, CDS2, CEACAM19, CEACAM3, CEBPB, CECR2, CELF2, CEMIP, CENPK, CENPW, CEP126, CEP20, CEP350, CERK, CERKL, CERS2, CES1, CFAP251, CFAP36, CFAP69, CGN, CHCHD3, CHERP, CHI3L1, CHI3L2, CHIA, CHMP1B, CHMP2B, CHMP3, CHMP4A, CHMP4B, CHP1, CHPT1, CHRAC1, CHRNA1, CHST10, CHST11, CHST12
CHST8, CHSY1, CISD2, CISH, CKAP5, CKLF, CLDN1, CLDN18, CLDN7, CLEC12B, CLEC5A, CLEC6A, CLEC7A, CLIC2, CLIC6, CLMP, CLOCK, CLPP, CLPX, CLSTN3, CLU, CMA1, CMAS, CNBP, CNIH1, CNOT1, CNOT2, CNOT3, CNTN1, CNTNAP1, COASY, COG3, COL12A1, COL17A1, COL18A1, COL20A1, COL21A1, COL4A3, COL4A4, COL8A1, COL8A2, COLEC10, COLEC12, COLGALT1, COMMD1, COMMD6, COMMD7, COQ4, COQ5, CORO1A
COTL1, COX4I2, COX6A2, CPA4, CPTP, CRAT, CRB2, CRB3, CREB3L2, CREBZF, CRIM1, CRIPTO, CRIPTO3, CRNKL1, CRNN, CRTAC1, CRTAM, CRTC1, CRTC2, CRTC3, CRY2, CSK, CSNK1D, CSNK1E, CSNK2A3, CSRNP1, CST9, CTDSP1, CTF1, CTNS, CTSC, CTTNBP2, CX3CL1, CXADR, CXCL11, CXCL14, CXCL16, CXCL17, CXCR4, CYLD, CYP1A1, CYP1B1, CYP26A1, CYP2A13, CYP2B6, CYP2F1, CYP2S1, CYP4B1, CYP4V2, CYP51A1
CYS1, CYSLTR2, CYTIP, DAPK2, DAPP1, DAZAP1, DBN1, DCLK1, DCLRE1C, DCP1A, DCSTAMP, DCUN1D1, DCX, DCXR, DDAH2, DDHD1, DDR1, DDR2, DDT, DDX28, DDX39A, DDX42, DDX47, DDX56, DECR1, DEFB104A, DEFB106B, DEFB4A, DENR, DERA, DEXI, DGCR2, DHCR24, DHRS3, DHRS7, DHRS9, DHX32, DIABLO, DIAPH1, DIAPH2, DIAPH2-AS1, DIO2, DIP2B, DKK2, DKK4, DLL1, DMBT1, DMD, DMTN, DNAAF4
DNAAF6, DNAH2, DNAH3, DNAJA1, DNAJA3, DNAJB2, DNAJB6, DNAJC14, DNAJC30, DNAJC5, DNALI1, DNASE2B, DNMBP, DNMT1, DNMT3A, DNMT3B, DNPH1, DOCK1, DOCK10, DOCK9, DOK4, DPEP1, DPH1, DPH3, DPP4, DPT, DPY19L2P2, DRG1, DRG2, DSG4, DTNA, DTX1, DUOX2, DUSP1, DUSP12, DUSP19, DUSP22, DYM, DYNC2LI1, DYNLRB1, DYNLRB2, DYNLT2, DYRK1B, DYSF, DZIP3, E2F2, E2F4, EAF1, EAF2, EAPP
EBPL, ECE1, EDAR, EDARADD, EDF1, EDN1, EDN2, EED, EEF1G, EFNA4, EFNB2, EFS, EGLN1, EGLN2, EGLN3, EHD2, EHF, EID1, EIF2AK4, EIF4G2, EIF4H, ELAC1, ELAC2, ELF1, ELF2, ELF4, ELF5, ELK1, ELMOD2, ELN, ELOVL4, ELOVL5, EMC8, EMCN, EMILIN1, EMILIN2, EMP2, ENC1, ENOX1, ENOX2, ENTPD1, ENTPD2, EOLA1, EPAS1, EPB41L1, EPB41L3, EPHA2, EPHB2, EPHB4, EPHB6
EPN2, EPS8, ERBB4, EREG, ERMN, ERV3-1, ERVFRD-1, ERVK-5, ERVK-7, ERVK13-1, ESCO1, ESM1, ESRRG, ETFB, ETV1, EVA1A, EVC, EVC2, EYA1, F2RL3, F3, FAAH, FAAH2, FADS2, FADS3, FAM13A, FAM167A, FAM20A, FAM72A, FARP1, FASN, FASTK, FASTKD1, FASTKD2, FASTKD3, FASTKD5, FATE1, FBLIM1, FBLN5, FBXL2, FBXL4, FBXO27, FBXW4, FCGRT, FCHSD2, FCMR, FCN1, FCN3, FCRL6, FCRLB
FER, FERMT1, FERMT3, FEZ2, FFAR4, FGD1, FGFR3, FGFRL1, FGGY, FHIT, FHL1, FILIP1, FKRP, FLCN, FLG, FLG2, FLII, FLNB, FLRT3, FLT4, FLVCR2, FMNL1, FMO2, FMR1NB, FNDC3A, FNIP1, FNIP2, FOCAD, FOLR1, FOXE1, FOXF1, FOXF2, FOXJ1, FOXO1, FOXO4, FOXP2, FPR2, FPR3, FRS2, FRZB, FTMT, FTSJ1, FUT10, FUT2, FUT3, FUT9, FXYD1, FZD1, FZD10, FZD2
FZD6, FZD8, G6PC3, GABARAPL2, GABBR1, GABRP, GABRR1, GAL3ST4, GALNT12, GALNT14, GALNT15, GALNT17, GALNT3, GALNT6, GALNT8, GALNT9, GAS2, GAS2L2, GAS2L3, GAS8, GASK1A, GATM, GBA2, GCAT, GCKR, GCNA, GCNT4, GDF10, GEM, GGNBP2, GGT1, GGT7, GIMAP6, GIMAP7, GIMAP8, GJD3, GLCCI1, GLG1, GLI3, GLIPR1, GLIPR1L2, GLIPR2, GLIS2, GLIS3, GLOD4, GLRX2, GLRX3, GLS, GLS2, GLYATL2
GMDS, GMFG, GNB1L, GNB4, GNE, GNPTAB, GOLGA3, GOLGA6A, GOLGA7B, GOLGA8B, GPAT4, GPC3, GPC5, GPC6, GPD1L, GPR132, GPR183, GPR3, GPR33, GPR65, GPR68, GPR78, GPR84, GPRASP3, GPRC5B, GPRC5D, GPRC6A, GPSM3, GRAMD4, GRB10, GRHL2, GRHL3, GRK5, GSDME, GSK3B, GSKIP, GSTA4, GSTO1, GSTT1, GSTT2, GSTT2B, GTDC1, GTPBP2, GUCY1A1, GULP1, GYG1, GZMK, HACD2, HAMP, HARBI1
HASPIN, HAUS1, HCG22, HCRT, HDAC2, HDAC8, HECW2, HELZ2, HGSNAT, HHLA2, HIBCH, HIC1, HID1, HIF3A, HILPDA, HIP1R, HIPK3, HIRA, HLCS, HLF, HLTF, HM13, HMBOX1, HMGN3, HNF4G, HNRNPDL, HNRNPLL, HOPX, HPGDS, HPS5, HRH4, HS3ST1, HS3ST2, HSCB, HSD11B1, HSD17B11, HSD17B13, HSD17B6, HSD17B7, HSD17B8, HTATIP2, HTR3C, HYAL1, ICA1, ICE2, ICOS, ID3, IDO2, IDS, IFIH1
IFIT3, IFRD2, IFT57, IFT74, IFT81, IFT88, IGF2, IGFBPL1, IGSF3, IKBIP, IKBKE, IKBKG, IL13RA1, IL15, IL17RC, IL18BP, IL18R1, IL18RAP, IL1RAP, IL1RL1, IL20, IL22RA1, IL22RA2, IL25, IL34, IL36B, IL36G, IL37, ILK, ILRUN, IMMP2L, INE1, ING3, INMT, INSC, INSM2, INSR, INTS6, IPMK, IQGAP1, IQSEC1, IRAK2, ISCU, ISG20, ISM2, ITGA11, ITGA7, ITGB4, ITPK1, ITSN1
JAG2, JAKMIP1, JAKMIP2, JAM2, JMJD6, KANK2, KANK3, KANK4, KAT14, KCMF1, KCNA4, KCNAB3, KCNB1, KCND2, KCNE1, KCNE2, KCNE4, KCNG2, KCNH5, KCNIP1, KCNJ2, KCNK1, KCNK15, KCNK3, KCNK6, KCNK9, KCNQ1, KCNS1, KCNS3, KCNV2, KCTD12, KDSR, KERA, KHDRBS2, KIF1B, KIF2B, KIF2C, KIF4A, KIF7, KISS1R, KLF6, KLK8, KLRF1, KMT2A, KMT2C, KPNA4, KRTAP5-1, KYNU, LAMA2, LAMA4
LAMA5, LAMC2, LAMC3, LAMP2, LAMP3, LAMTOR5, LANCL1, LAPTM5, LAT2, LBH, LBR, LCE1A, LCE1B, LCE1C, LCE1D, LCE1E, LCE1F, LCE2A, LCE2B, LCE2C, LCE2D, LCE3A, LCE3B, LCE3C, LCE3D, LCE3E, LCE4A, LCE5A, LCLAT1, LCN2, LDAF1, LDB1, LDLRAD3, LDLRAP1, LEMD3, LEPR, LEPROT, LEPROTL1, LGALS9, LGI3, LHFPL1, LILRA3, LILRB4, LIMA1, LIPA, LIPG, LIPH, LIPN, LIPT1, LMAN2L
LONP1, LOX, LOXL3, LPAR1, LPAR2, LPAR3, LPGAT1, LPIN2, LRP1, LRP10, LRP12, LRPPRC, LRRC1, LRRC17, LRRC3, LRRC8A, LRRC8C, LRRK2, LST1, LTBP2, LTBP4, LTC4S, LTF, LUC7L3, LY6G6D, LYN, LZTFL1, MACF1, MADCAM1, MAFIP, MAGI1, MAGT1, MAK, MAL2, MALT1, MANBA, MANEA, MAP1LC3C, MAP1S, MAP3K7CL, MAP4K1, MAP4K2, MAP4K3, MAPK11, MAPK13, MAPK14, MAPK15, MAPK6, MAPK7, MARCHF1
MARCHF5, MARK2, MARK4, MATK, MATN4, MBIP, MBNL1, MBNL2, MBTPS2, MCCD1, MCEMP1, MCF2, MCM8, MDS2, MECR, MED15, MED30, MEFV, MEPCE, MERTK, MGLL, MGST2, MGST3, MIA2, MICAL1, MID1, MID2, MINDY3, MIPOL1, MLH1, MLX, MMP15, MMP19, MMP21, MMP24, MMP25, MMP28, MMRN1, MOB1B, MOCS2, MOK, MORC3, MOXD1, MPLKIP, MPV17, MPV17L, MPZL2, MRC2, MRPL28, MRPL43
MRTFA, MS4A7, MSI1, MSL3, MSLN, MSMB, MSRB2, MST1R, MTERF3, MTMR12, MTMR14, MTR, MUC15, MUC20, MUC21, MUC22, MUC4, MUCL1, MUCL3, MVD, MYCBP, MYCNOS, MYH14, MYH7B, MYO15A, MYO18B, MYO5C, MYO9B, MYOCD, MYOF, MYRF, MYZAP, N4BP1, NAA15, NAA80, NAGLU, NAGS, NAMPT, NAV2, NCKIPSD, NCOA3, NCOA6, NCOR2, NDEL1, NDFIP1, NDFIP2, NDN, NDRG1, NDUFAF6, NDUFS8
NEDD9, NEIL2, NEK10, NEK11, NEK4, NEK7, NELFA, NELFB, NELFCD, NELFE, NEMF, NENF, NEU1, NEU3, NEXN, NF1, NF2, NFAM1, NFATC4, NFE2L2, NFE2L3, NFKBIE, NFKBIZ, NGEF, NHLRC2, NHS, NHSL3, NINJ2, NINL, NIPAL4, NIPBL, NIPSNAP3A, NIT2, NKD1, NKD2, NKG7, NKRF, NKX2-1, NLRC4, NLRC5, NLRP2, NLRP2B, NME1, NME9, NMI, NMNAT3, NMRK2, NMUR2, NNMT, NOB1
NOC3L, NOD1, NOD2, NONO, NOP53, NOS1, NOSIP, NOSTRIN, NOTCH1, NOTCH2, NOTCH4, NPC1L1, NPFFR2, NPHP3, NPHP4, NPNT, NPRL2, NR3C1, NR5A2, NREP, NRG1, NRG3, NRP1, NRROS, NRXN3, NSD1, NSD3, NSDHL, NT5C1B, NTHL1, NUAK1, NUCB1, NUCKS1, NUDC, NUDT11, NUDT16, NUDT21, NUDT3, NUFIP1, NUP155, NUP210, NUPR1, NWD1, OBP2A, OCC1, OCRL, ODAD1, OFD1, OGT, OLA1
OLFM3, OLFML1, OLR1, ORMDL1, ORMDL2, ORMDL3, OSBPL3, OSGEP, OTOGL, OXCT1, OXER1, P2RY12, P2RY13, P2RY14, P2RY2, P2RY8, P3H2, P3H3, P4HA1, P4HA2, P4HA3, PA2G4, PABPC1L, PACRG, PACSIN3, PAIP2, PAK1IP1, PALLD, PAQR5, PARD3B, PARD6B, PARP10, PARP2, PARP3, PARP4, PARVG, PASD1, PBOV1, PCDH15, PCDH18, PCSK6, PCTP, PDCD1LG2, PDCD2L, PDE1C, PDE2A, PDE4B, PDE5A, PDE9A, PDGFB
PDGFD, PDGFRL, PDK2, PDLIM1, PDLIM7, PDPN, PDS5A, PDZRN3, PEAR1, PECAM1, PEG10, PELI3, PER1, PER2, PEX26, PEX5, PFN2, PGLYRP1, PHF1, PHF11, PHF19, PHF20, PHF21A, PHF7, PHLDA2, PHYH, PI4KA, PID1, PIH1D1, PIK3CD, PIK3R3, PIM3, PIN1, PIP4K2B, PIP5K1A, PIP5K1B, PIP5K1C, PITRM1, PKD1L2, PKD1L3, PKN1, PLA1A, PLA2G10, PLA2G1B, PLA2G2A, PLA2G2E, PLA2G3, PLA2G5, PLAG1, PLCD1
PLCH1, PLCL1, PLCXD3, PLD6, PLEKHA1, PLEKHA2, PLEKHF1, PLEKHG5, PLEKHG6, PLEKHM1, PLEKHO1, PLK3, PLOD2, PLOD3, PLPPR5, PLS1, PLSCR1, PLSCR3, PLSCR4, PLTP, PLVAP, PLXNA1, PLXNB1, PLXNB3, PLXNC1, PLXND1, PMS2P1, PMS2P2, PMVK, PNKP, PNN, PNO1, PNPLA4, PNPO, PNRC1, PNRC2, POFUT1, POFUT2, POGLUT1, POLD1, POLE3, POLK, POLR2M, POMT1, PON1, PON2, PORCN, POSTN, POU5F1B, POU5F2
POU6F1, PPA2, PPARG, PPIAL4A, PPIC, PPIE, PPIL2, PPM1L, PPOX, PPP1R10, PPP1R12B, PPP1R3B, PPP1R8, PPP2R3A, PPP2R5C, PPP6R3, PPRC1, PRAF2, PRAM1, PRCP, PRDM11, PRELID1, PRG4, PRICKLE1, PRKCH, PRKCI, PRKCZ, PRKG1, PRKG2, PROCR, PRODH, PROM1, PROX1, PRR7, PRRG3, PRSS33, PRSS8, PSENEN, PSMD2, PSMG2, PSPC1, PSTPIP1, PTAFR, PTCH1, PTEN, PTGER1, PTGER2, PTGER4, PTGES2, PTGIS
PTK6, PTK7, PTPN13, PTPRK, PTPRO, PTPRQ, PTPRT, PTPRU, PUF60, PWP1, PXDN, PYCARD, Q1T7F1, QSOX1, QSOX2, RAB11FIP1, RAB11FIP5, RAB28, RAB2B, RAB31, RAB3C, RAB40AL, RAB41, RAB43, RAB7B, RABAC1, RAD1, RAI14, RALY, RAMP2, RAMP3, RANBP9, RAPGEF2, RAPGEF6, RARRES2, RASD1, RASGRF2, RASGRP2, RASGRP4, RASSF2, RASSF6, RBAK, RBBP6, RBM14, RBM23, RBM39, RBM4, RBMS1, RBMS3, RBPMS
RCAN2, RDH10, RDH16, RECQL, RELL2, REPS2, RERG, RETN, REXO2, RGCC, RGS17, RGS19, RHBDF1, RHEX, RHOJ, RIDA, RIG, RILP, RILPL2, RIOX2, RIPK2, RIPK3, RNASE2, RNASE6, RNF11, RNF115, RNF135, RNF139, RNF40, RNF7, RNFT1, RNGTT, RNPC3, ROR1, RP1, RPAIN, RPGR, RPL17, RPRD1B, RPS6KA2, RPS6KA5, RPS6KC1, RPTOR, RRAD, RRAS2, RREB1, RSPH14, RTKN2, RTN4RL1, RTP3
RUFY1, RUFY2, RUNX1T1, RWDD3, S100A14, S100A16, S100P, S100PBP, S1PR4, S1PR5, SAAL1, SACM1L, SAGE1, SAMHD1, SAP30, SAP30L, SAPCD2, SASH1, SCAND3, SCARF2, SCD, SCD5, SCGB3A1, SCGB3A2, SCHIP1, SCMH1, SCN1B, SCNN1A, SCNN1B, SCRIB, SDAD1, SDCBP, SDE2, SDR16C5, SELENBP1, SELENOI, SELENON, SEMA3F, SEMA4D, SEMA7A, SEPSECS, SEPTIN10, SEPTIN4, SERPINA2, SERPINB11, SERPINB12, SERPINB6, SETX, SF1, SFRP1
SFTA2, SFTPD, SGCA, SGCB, SGCD, SGK1, SGK3, SGO1, SGPP2, SH2D1A, SH2D2A, SH3BGRL3, SH3D19, SH3GLB1, SH3GLB2, SHARPIN, SHOX, SHOX2, SHPK, SHROOM2, SHROOM4, SIGIRR, SIGLEC1, SIGLEC10, SIGLEC12, SIGLEC14, SIGLEC16, SIGLEC5, SIGLEC7, SIGLEC9, SIKE1, SIL1, SIRPA, SIRPG, SIRT2, SKIC3, SKIL, SLA, SLAMF7, SLC10A6, SLC10A7, SLC11A1, SLC12A6, SLC12A7, SLC12A9, SLC16A12, SLC17A5, SLC18B1, SLC19A1, SLC19A2
SLC1A3, SLC1A5, SLC22A15, SLC22A16, SLC22A2, SLC22A3, SLC22A4, SLC22A7, SLC24A4, SLC25A15, SLC25A19, SLC25A2, SLC25A26, SLC25A28, SLC26A1, SLC26A11, SLC26A6, SLC26A9, SLC28A2, SLC28A3, SLC29A2, SLC2A4RG, SLC2A9, SLC30A6, SLC33A1, SLC34A1, SLC34A2, SLC35D2, SLC35F6, SLC38A1, SLC38A5, SLC39A8, SLC43A1, SLC43A3, SLC44A4, SLC45A1, SLC46A1, SLC47A2, SLC48A1, SLC4A5, SLC51A, SLC51B, SLC5A11, SLC5A6, SLC67A1, SLC67A1-AS, SLC6A13, SLC6A14, SLC6A19, SLC6A6
SLC6A9, SLC7A10, SLC7A7, SLC8A1, SLCO1A2, SLCO1B1, SLCO2A1, SLCO2B1, SLCO4A1, SLF2, SLIT1, SLITRK6, SLURP2, SMAD7, SMAD9, SMARCA1, SMARCC1, SMARCD1, SMG1, SMIM11, SMR3B, SNAI2, SNAP29, SNCG, SNTA1, SNURF, SNX16, SOCS2, SOD3, SOSTDC1, SOX12, SOX13, SOX17, SOX18, SP110, SP140, SPAAR, SPAG1, SPAG17, SPARCL1, SPAST, SPATA13, SPDYA, SPG21, SPINK5, SPOCK2, SPON1, SPTBN1, SPTBN2, SRFBP1
SRGAP1, SRPK2, SRPX, SRPX2, SRSF7, SRSF8, SRSF9, SRXN1, SSC5D, SSTR1, SSTR5, SSX1, SSX2, SSX2IP, ST20, ST3GAL1, ST3GAL2, ST3GAL3, ST6GALNAC2, ST8SIA1, ST8SIA4, STARD8, STARD9, STAT3, STAU1, STBD1, STEAP4, STK10, STK17A, STK17B, STK25, STK3, STK39, STK40, STT3A, STT3B, STUB1, STX3, STX7, STX8, STXBP2, SUCLA2, SUCLG2, SUFU, SULF1, SULT1A1, SULT1A3, SULT1B1, SULT2B1, SULT4A1
SUMF1, SUMF2, SUMO1P1, SUN2, SUPT20H, SUPT3H, SUSD2, SVEP1, SWAP70, SYAP1, SYBU, SYNCRIP, SYT10, SYT17, SYTL1, TAAR1, TACC1, TARDBP, TARM1, TAX1BP3, TBC1D2, TBC1D4, TBKBP1, TBPL2, TBRG1, TBRG4, TBX2, TBX6, TBXAS1, TCEAL1, TCF20, TCF4, TDRD3, TEK, TENM2, TET1, TFAP2D, TFCP2, TFDP1, TFDP2, TFR2, TGFBI, THUMPD2, TIA1, TIAL1, TICAM2, TIMELESS, TIMM8A, TINAGL1, TINF2
TIRAP, TLE3, TLE5, TLK2, TLR10, TLR2, TLR7, TLR9, TM4SF1, TM7SF2, TM9SF1, TM9SF2, TMCO1, TMEM115, TMEM132D, TMEM163, TMEM176B, TMEM183BP, TMEM184C, TMEM192, TMEM204, TMEM260, TMEM47, TMEM74, TMIGD3, TMPRSS11A, TMPRSS2, TMPRSS7, TMPRSS9, TMX1, TMX3, TNFAIP8, TNFRSF10C, TNFRSF10D, TNFRSF11B, TNFRSF12A, TNFRSF14, TNFRSF21, TNFRSF6B, TNFSF10, TNFSF12, TNFSF13B, TNFSF14, TNFSF15, TNFSF9, TNIP3, TNK1, TNKS1BP1, TNKS2, TNS1
TNS2, TNS3, TOP2A, TOP2B, TOP6BL, TOPBP1, TP53, TP53I13, TPD52, TPR, TPSAB1, TPSD1, TPST1, TRAF6, TRAP1, TRAPPC2, TRAPPC2B, TRAPPC2L, TRARG1, TREM1, TRIB3, TRIM33, TRIM36, TRIP10, TRIP11, TRIP6, TRPC3, TRPC6, TRPM2, TRPM8, TRPS1, TRPT1, TRUB1, TSC1, TSC2, TSC22D3, TSG101, TSPYL1, TSSC4, TSTD1, TTBK1, TTLL3, TTYH1, TUBB6, TUSC1, TUSC2, TUSC3, TWF1, TWNK, TXLNG
TYROBP, U2AF1L4, UBAP1, UBD, UBE2I, UBE2V1, UBE4B, UBLCP1, UBQLN1, UBQLN4, UBXN4, UGGT1, UGP2, UHRF1, ULBP1, ULK1, ULK3, UNC13D, UPRT, USH2A, USHBP1, USP15, USP16, USP21, USP22, USP25, USP43, USP51, UTRN, UVRAG, VASN, VEGFD, VIPR1, VKORC1, VN1R1, VPS11, VPS13B, VPS18, VPS25, VPS29, VPS33B, VPS45, VSIG2, VSIG4, VSIR, VSX1, VTCN1, WASF2, WBP1, WBP11
WFDC12, WFDC2, WFIKKN1, WFS1, WHAMM, WIPF1, WIPF2, WNK3, WNT2B, WNT5A, WNT7B, WRAP73, WWP1, WWP2, WWTR1, XCL1, XK, XPNPEP1, XPNPEP2, XPO1, XPO5, XPO7, XRN2, XRRA1, YEATS4, YPEL2, YPEL4, YY1AP1, ZBED4, ZBP1, ZBTB16, ZBTB49, ZBTB7A, ZC3H12A, ZC3HC1, ZC4H2, ZDHHC1, ZDHHC15, ZDHHC3, ZDHHC9, ZFAND5, ZFR, ZFYVE16, ZFYVE26, ZKSCAN4, ZMYND8, ZNF107, ZNF133, ZNF136, ZNF140
ZNF146, ZNF205, ZNF236, ZNF263, ZNF264, ZNF268, ZNF284, ZNF317, ZNF324, ZNF365, ZNF41, ZNF423, ZNF436, ZNF540, ZNF622, ZNF641, ZNF649, ZNF687, ZNF71, ZNF750, ZPLD1, ZSCAN31, ZXDA, ZXDB, ZXDC